Pathway: enterobactin biosynthesis
Organism: Escherichia coli O157:H7 (strain EC4115 / EHEC)

Class: Siderophore biosynthesis

Member: Proofreading thioesterase EntH, gene entH (ECH74115_0682), UniProt B5YPU3, EC 3.1.2.-
  Location: Cytoplasm
  Function: Required for optimal enterobactin synthesis. Acts as a proofreading enzyme that prevents EntB misacylation by hydrolyzing the thioester bound existing between EntB and wrongly charged molecules.
  Evidence for the pathway: by sequence model
